Relations of Homo sapiens GOLGA4 in Comparative Toxicogenomics Database, through Pathway Commons
Pathway Commons computed the links between genes from records about chemicals. Many just mean that two genes share a chemical or a treatment in the cited papers.

GOLGA4 has its expression controlled by NOG [PMID 27188386].
GOLGA4 has its state changed by ABCB1 [PMID 25728017, 28903495]; ALAD [PMID 16341691, 19515364, 20510440, 28903495, 30025905, 30081045]; ALDH2 [PMID 28212632, 28903495]; BACH1 [PMID 28903495, 36096218]; GCLM [PMID 25728017, 28903495]; GSTT1 [PMID 25728017, 28903495]; HECTD4 [PMID 28212632, 28903495]; MT2A [PMID 22005883, 28903495]; MYL2 [PMID 28212632, 28903495]; SLC11A2 [PMID 25483413, 28903495]; SLC4A7 [PMID 17687451, 28903495]; STIM1 [PMID 24953315, 28903495]; TRPC1 [PMID 24953315, 28903495]; VDR [PMID 19515364, 20692022, 23433214, 28903495].
GOLGA4 is affected by 1-nitropyrene [PMID 19041380]; 17beta-hydroxy-5alpha-androstan-3-one [PMID 29581250]; 2,2',4,4'-Tetrabromodiphenyl ether [PMID 31675489]; 2,4,6-tribromophenol [PMID 31675489]; 2-palmitoylglycerol [PMID 37199045]; 3,3',5,5'-tetrabromobisphenol A [PMID 31675489]; Arsenic [PMID 16835338, 19654921, 25304211]; Cuprizon [PMID 34122009]; FR900359 [PMID 37730182]; Mecamylamine [PMID 16949557]; Nicotine [PMID 16949557]; Resveratrol [PMID 23557933]; acrolein [PMID 32699268]; aflatoxin M1 [PMID 30928695]; alpha-pinene [PMID 32699268]; aristolochic acid A [PMID 33212167]; benzatropine [PMID 34122009]; benzo[a]pyrene [PMID 27901495]; benzo[a]pyrene diol epoxide I [PMID 19150397, 26238291]; bisphenol A [PMID 33376534]; caffeine [PMID 35688186]; carmustine [PMID 15980968]; clorgyline [PMID 19691856]; copper(II) sulfate [PMID 19549813]; cyclosporin A [PMID 20106945, 25562108].
GOLGA4 is affected by decabromodiphenyl ether [PMID 31675489]; dorsomorphin [PMID 27188386]; formaldehyde [PMID 23649840]; hexadecanoic acid [PMID 28073184]; hydrogen peroxide [PMID 18951874]; ivermectin [PMID 32959892]; lead(0) [PMID 28903495]; methyl methanesulfonate [PMID 23649840]; methylmercury chloride [PMID 28001369]; ozone [PMID 32699268]; perfluorooctane-1-sulfonic acid [PMID 27153767]; sodium arsenite [PMID 28589171]; sunitinib [PMID 31533062]; temozolomide [PMID 31758290]; testosterone enanthate [PMID 17440010]; toluene [PMID 28245982]; trichostatin A [PMID 24935251, 26272509, 27188386]; tubocurarine [PMID 16949557]; tunicamycin [PMID 22378314]; volatile organic compound [PMID 32699268].